# LTPG20, bifunctional inhibitor/lipid-transfer protein/seed storage 2S albumin-like protein (Arabidopsis thaliana)

Lipid-related gene in the LIPID MAPS Proteome Database (LMP009936). Gene ID 821833. UniProt Q9LJ85.

GO component: chloroplast envelope (IDA)
Domains: Bifunctional inhibitor/plant lipid transfer protein/seed storage helical domain